PLD2, phospholipase D2 (Homo sapiens)

Lipid-related gene in the LIPID MAPS Proteome Database (LMP001366). Gene ID 5338. UniProt O14939.

Synonyms: -
Alternate names: phospholipase D2; PLD1C; hPLD2; choline phosphatase 2; phosphatidylcholine-hydrolyzing phospholipase D2
Map Location: 17p13.1
EC Number: 3.1.4.4
Summary: The protein encoded by this gene catalyzes the hydrolysis of phosphatidylcholine to phosphatidic acid and choline. The activity of the encoded enzyme is enhanced by phosphatidylinositol 4,5-bisphosphate and ADP-ribosylation factor-1. This protein localizes to the peripheral membrane and may be involved in cytoskeletal organization, cell cycle control, transcriptional regulation, and/or regulated secretion. Two transcript variants encoding different isoforms have been found for this gene.[provided by RefSeq, Jul 2011]
Catalytic Activity: A phosphatidylcholine + H(2)O = choline + a phosphatidate.
Enzyme Regulation: Stimulated by phosphatidylinositol 4,5- bisphosphate and activated by the ADP-ribosylation factor-1 (ARF- 1).
Function: May have a role in signal-induced cytoskeletal regulation and/or endocytosis.
Ptm: Phosphorylated by FGR.
Similarity: Belongs to the phospholipase D family.
Similarity: Contains 1 PH domain.
Similarity: Contains 1 PX (phox homology) domain.
Similarity: Contains 2 PLD phosphodiesterase domains.
Subcellular Location: Membrane ; Peripheral membrane protein .
Subunit: Interacts with EGFR (By similarity). Interacts with PIP5K1B.
Tissue Specificity: Ubiquitous.
KEGG pathways: Glutamatergic synapse; Ras signaling pathway; cAMP signaling pathway
GO function: N-acylphosphatidylethanolamine-specific phospholipase D activity (IEA); phosphatidylinositol binding (IEA); phospholipase D activity (TAS)
GO process: Fc-gamma receptor signaling pathway involved in phagocytosis (TAS); G-protein coupled receptor internalization (IEA); cytoskeleton organization (TAS); glycerophospholipid biosynthetic process (TAS); innate immune response (TAS); lipid catabolic process (IEA); phosphatidic acid biosynthetic process (TAS); phosphatidylglycerol biosynthetic process (TAS); phospholipid metabolic process (TAS); small GTPase mediated signal transduction (TAS); small molecule metabolic process (TAS)
GO component: brush border membrane (IEA); endoplasmic reticulum membrane (TAS); plasma membrane (TAS)
Domains: Phospholipase D family; Phospholipase D, eukaryota; Phospholipase D-like domain; Phospholipase D/Transphosphatidylase; Phox homologous domain; Pleckstrin homology domain; Pleckstrin homology-like domain